Pathway figure: Growth-Suppressive and Apoptosis-Inducing Effects of Tetrandrine in SW872 Human Malignant Liposarcoma Cells via Activation of Caspase-9, Down-Regulation of XIAP and STAT-3, and ER Stress
Paper: Growth-Suppressive and Apoptosis-Inducing Effects of Tetrandrine in SW872 Human Malignant Liposarcoma Cells via Activation of Caspase-9, Down-Regulation of XIAP and STAT-3, and ER Stress. Mohammed Samsuzzaman, et al. Biomolecules. 2022 Jun;12(6):843. PMC9221093, F7
Candidate Homo sapiens genes, from OCR of the figure and alias matching: PARP1, COL11A2, PARP2, PARP3, PARP4, PARP6, PARP8, PARP9, PARP10, PARP11, PARP12, PARP14, PARP15, PARP16, TNKS, TNKS2, TIPARP, EFS, XIAP, HSPA5, ATF4

Caption: A diagram of the tetrandrine’s anti-survival and pro-apoptotic mechanisms (signaling pathways) in SW872 cells. Tetrandrine may activate the intrinsic (caspase-9/3-dependent) apoptotic pathway, which is crucial for the drug’s apoptosis-inducing and growth-suppressive effects on SW872 cells. In addition, tetrandrine may further inhibit STAT-3 and down-regulate XIAP, which may also confer the drug’s anti-survival and probably pro-apoptotic properties. Moreover, tetrandrine may induce the GRP78/ATF-4/eIF-2α-dependent ER stress and/or global translational inhibition, which could further contribute to the drug’s anti-survival and pro-apoptotic effects on SW872 cells.
